Amino-acid degradation in Rattus norvegicus (Rat)

Class: Amino-acid degradation

Member: 2-oxoadipate dehydrogenase complex component E1, gene Dhtkd1, UniProt Q4KLP0, EC 1.2.4.-
  N(6)-[(R)-lipoyl]-L-lysyl-[protein] + 2-oxoadipate + H(+) => N(6)-[(R)-S(8)-glutaryldihydrolipoyl]-L-lysyl-[protein] + CO2 [RHEA:69576]
  Cofactors: thiamine diphosphate
  Location: Mitochondrion
  Evidence for the pathway: by similarity
